Organisms with evidence: Archaeoglobus fulgidus, Arabidopsis thaliana, Escherichia coli str. K-12 substr. MG1655, Homo sapiens, Saccharomyces cerevisiae, endosymbiont of Riftia pachyptila, Ensifer meliloti, Allochromatium vinosum, Wolinella succinogenes DSM 1740, Shewanella oneidensis MR-1
Source: MetaCyc

Reactions in order:
1. H+ + sulfate + ATP <=> adenosine 5'-phosphosulfate + diphosphate (EC 2.7.7.4)
   enzyme: sulfate adenylyltransferase [Archaeoglobus fulgidus], encoded by sat (AF_1667); cofactors: Zn2+
   enzyme: sulfate adenylyltransferase [Arabidopsis thaliana], encoded by APS2 (At1g19920), APS1 (At3g22890); located in chloroplast
   enzyme: sulfate adenylyltransferase [Escherichia coli], encoded by cysD (b2752) + cysN (b2751); located in cytosol
   enzyme: sulfate adenylyltransferase [Homo sapiens], encoded by PAPSS1 (O43252), PAPSS2 (O95340)
   enzyme: sulfate adenylyltransferase [Saccharomyces cerevisiae], encoded by met3 (YJR010W); cofactors: Mg2+; inhibited by AMP (competitive), adenosine 5'-phosphosulfate (allosteric), hydrogen sulfide
   enzyme: sulfate adenylyltransferase, gene not recorded; cofactors: Zn2+, Co2+
   enzyme: sulfate adenylyltransferase [Arabidopsis thaliana], encoded by APS3 (At4g14680)
   enzyme: sulfate adenylyltransferase [endosymbiont of Riftia pachyptila], encoded by sat (Q54506)
   enzyme: ATP sulfurylase [Arabidopsis thaliana], encoded by APS4 (At5g43780)
   enzyme: sulfate adenylyltransferase, gene not recorded (protein sulfate adenylyltransferase large subunit + sulfate adenylyltransferase small subunit)
   enzyme: sulfate adenylyltransferase [Sinorhizobium meliloti], encoded by cysD (R00943) + cysN (R01111)
   enzyme: sulfate adenylyltransferase [Allochromatium vinosum], encoded by sat (Alvin_1118), cysD (D3RNJ5), cysN (D3RNJ6)
2. adenosine 5'-phosphosulfate + ATP => H+ + 3'-phosphoadenylyl-sulfate + ADP (EC 2.7.1.25)
   enzyme: adenylyl-sulfate kinase [Escherichia coli], encoded by cysC (b2750); cofactors: Mg2+; inhibited by adenosine 5'-phosphosulfate (competitive), 3'-phosphoadenylyl-sulfate, MgADP (competitive), MgADP; located in cytosol
   enzyme: APS kinase [Arabidopsis thaliana], encoded by AKN2 (At4g39940); located in plastid
   enzyme: adenylyl-sulfate kinase [Homo sapiens], encoded by PAPSS1 (O43252), PAPSS2 (O95340)
   enzyme: APS kinase [Arabidopsis thaliana], encoded by AKN1 (At2g14750); activated by a thioredoxin; inhibited by ATP (uncompetitive); located in plastid
   enzyme: adenylylsulfate kinase [Saccharomyces cerevisiae], encoded by met14 (YKL001C)
3. 3'-phosphoadenylyl-sulfate + a reduced thioredoxin => adenosine 3',5'-bisphosphate + sulfite + an oxidized thioredoxin + 2 H+ (EC 1.8.4.8)
   enzyme: phosphoadenosine phosphosulfate reductase [Escherichia coli], encoded by cysH (b2762); inhibited by adenosine 3',5'-bisphosphate (competitive); located in cytosol
   enzyme: phosphoadenosine phosphosulfate reductase [Saccharomyces cerevisiae], encoded by met16 (YPR167C)
4. sulfite + 6 reduced ferredoxin [iron-sulfur] cluster + 8 H+ => hydrogen sulfide + 6 oxidized ferredoxin [iron-sulfur] cluster + 3 H2O (EC 1.8.7.1)
   enzyme: assimilatory sulfite reductase (ferredoxin) [Arabidopsis thaliana], encoded by SIR (At5g04590)
   enzyme: octaheme sulfite reductase [Wolinella succinogenes DSM 1740], encoded by mccA (WS0379)
   enzyme: hydrogen sulfide:ferredoxin oxidoreductase, gene not recorded (protein assimilatory sulfite reductase (ferredoxin)); cofactors: a [4Fe-4S] iron-sulfur cluster, siroheme
   enzyme: dissimilatory sulfite reductase [Shewanella oneidensis], encoded by sirA (SO_0479); cofactors: heme c, Cu2+
   enzyme: octaheme sulfite reductase [Allochromatium vinosum], encoded by cysI (Q9L9V1)

Genes (20): sat, APS2, cysD, cysN, PAPSS1, APS1, PAPSS2, met3, APS3, APS4, cysC, AKN2, AKN1, met14, cysH, met16, SIR, mccA, sirA, cysI

This is the pathway assimilatory sulfate reduction IV

Identifier: PWY1ZNC-1
Pathway class: Assimilatory Sulfate Reduction
Expected taxonomic range: Bacteria
Key reactions: octaheme sulfite reductase
